Polypeptide chain elongation in Legionella pneumophila subsp. pneumophila (strain Philadelphia 1 / ATCC 33152 / DSM 7513)

Class: Protein biosynthesis

Member: Elongation factor P, gene efp (lpg0287), UniProt Q5ZYS4
  Location: Cytoplasm
  Function: Involved in peptide bond synthesis. Alleviates ribosome stalling that occurs when 3 or more consecutive Pro residues or the sequence PPG is present in a protein, possibly by augmenting the peptidyl transferase activity of the ribosome. Modification of Lys-34 is required for alleviation.
  Evidence for the pathway: by sequence model
